Ligand: NanoLuc R3/I5 chimera
Type: peptide

Targets:
RXFP3 [RXFP3] (agonist; human; PMID 30102931, 28631012, 38677442)
RXFP4 [RXFP4] (agonist; human; PMID 30102931, 29770870, 38677442)